Text mining of the figure suggests these Homo sapiens genes: MAPK1, AKT3, MAPK3, RELB, HIF1A, MAPK12, VEGFD, PGF, KDR, MMP2, MMP9, VEGFC, MAPK14, MAPK11, AKT1, MAPK10, MAPK8, MAPK9, VEGFA, AKT2, MAPK13, RELA, NFKB1, VEGFB, NFKB2, REL

Caption: The mechanism by which elaiophylin inhibits tumor angiogenesis. The present study suggests that elaiophylin could suppress tumor angiogenesis via the blockade of both VEGFR2 signaling pathway and HIF-1α expression.
Paper: Antiangiogenic Potential of Microbial Metabolite Elaiophylin for Targeting Tumor Angiogenesis. Haet Nim Lim, et al. Molecules. 2018 Mar;23(3):563. PMC6017006, F7
Pathway figure: Elaiophylin inhibits tumor angiogenesis
